L-methionine biosynthesis via de novo pathway in Erwinia tasmaniensis (strain DSM 17950 / CFBP 7177 / CIP 109463 / NCPPB 4357 / Et1/99)

Class: Amino-acid biosynthesis

Sub-pathway: L-methionine from L-homocysteine (MetE route)
Step 1 of 1: 5-methyltetrahydropteroyltriglutamate--homocysteine methyltransferase, gene metE (ETA_02310), UniProt B2VI65, EC 2.1.1.14
  5-methyltetrahydropteroyltri-L-glutamate + L-homocysteine = tetrahydropteroyltri-L-glutamate + L-methionine [RHEA:21196]
  Cofactors: Zn(2+)
  Function: Catalyzes the transfer of a methyl group from 5-methyltetrahydrofolate to homocysteine resulting in methionine formation.
  Evidence for the pathway: by sequence model

Sub-pathway: O-succinyl-L-homoserine from L-homoserine
Step 1 of 1: Homoserine O-succinyltransferase, gene metAS (ETA_31200), UniProt B2VK85, EC 2.3.1.46
  L-homoserine + succinyl-CoA = O-succinyl-L-homoserine + CoA [RHEA:22008]
  Location: Cytoplasm
  Evidence for the pathway: by sequence model
